Pathway figure: Actin Dysregulation Mediates Nephrotoxicity of Cassiae Semen Aqueous Extracts
Paper: Actin Dysregulation Mediates Nephrotoxicity of Cassiae Semen Aqueous Extracts. Jinlan Yang, et al. Toxics. 2024 Aug;12(8). PMC11360101, F13
Possible Homo sapiens genes, matched automatically to the figure's text: RHOA, RAC1, CDC42

Caption: Schematic illustration showing dysregulation of actin dynamics by CSAEs via the RhoA–ROCK signaling pathway
